7,8-dihydroneopterin triphosphate biosynthesis in Alkalilimnicola ehrlichii (strain ATCC BAA-1101 / DSM 17681 / MLHE-1)

Class: Cofactor biosynthesis

Sub-pathway: 7,8-dihydroneopterin triphosphate from GTP
Step 1 of 1: GTP cyclohydrolase 1, gene folE (Mlg_1299), UniProt Q0A939, EC 3.5.4.16
  GTP + H2O = 7,8-dihydroneopterin 3'-triphosphate + formate + H(+) [RHEA:17473]
  Evidence for the pathway: by sequence model
Step 1 of 1: GTP cyclohydrolase FolE2, gene folE2 (Mlg_0944), UniProt Q0AA39, EC 3.5.4.16
  GTP + H2O = 7,8-dihydroneopterin 3'-triphosphate + formate + H(+) [RHEA:17473]
  Function: Converts GTP to 7,8-dihydroneopterin triphosphate.
  Evidence for the pathway: by sequence model
